Organism: Ruegeria pomeroyi (strain ATCC 700808 / DSM 15171 / DSS-3) (Silicibacter pomeroyi)

Member: S-adenosylmethionine:tRNA ribosyltransferase-isomerase, gene queA (SPO2226), UniProt Q5LRA3, EC 2.4.99.17
  7-aminomethyl-7-carbaguanosine(34) in tRNA + S-adenosyl-L-methionine = epoxyqueuosine(34) in tRNA + adenine + L-methionine + 2 H(+) [RHEA:32155]
  Location: Cytoplasm
  Evidence for the pathway: by sequence model
Member: NADPH-dependent 7-cyano-7-deazaguanine reductase, gene queF (SPO3753), UniProt Q5LM10, EC 1.7.1.13
  7-aminomethyl-7-carbaguanine + 2 NADP(+) = 7-cyano-7-carbaguanine + 2 NADPH + 3 H(+) [RHEA:13409]
  Location: Cytoplasm
  Function: Catalyzes the NADPH-dependent reduction of 7-cyano-7-deazaguanine (preQ0) to 7-aminomethyl-7-deazaguanine (preQ1).
  Evidence for the pathway: by sequence model
Member: Queuine tRNA-ribosyltransferase, gene tgt (SPO2616), UniProt Q5LQ80, EC 2.4.2.29
  7-aminomethyl-7-carbaguanine + guanosine(34) in tRNA = 7-aminomethyl-7-carbaguanosine(34) in tRNA + guanine [RHEA:24104]
  Cofactors: Zn(2+)
  Evidence for the pathway: by sequence model

Pathway: tRNA-queuosine biosynthesis (trna modification) in Ruegeria pomeroyi (strain ATCC 700808 / DSM 15171 / DSS-3) (Silicibacter pomeroyi).
